Data on one enzyme class from the literature (BRENDA) (part 2 of 4)
Reaction: 2 acetyl-CoA = CoA + acetoacetyl-CoA

Kim, S.A.; Copeland, L. Acetyl coenzyme A acetyltransferase of Rhizobium sp. (Cicer) strain CC 1192 (1997), Appl. Environ. Microbiol., 63, 3432-3437.
Organisms: Rhizobium sp.
Natural substrates and products: CoA + acetoacetyl-CoA -> acetyl-CoA + acetyl-CoA
Substrates and products: CoA + acetoacetyl-CoA <=> acetyl-CoA + acetyl-CoA
Metals and ions: Ca2+ (can replace Mg2+, 5 mM, 90% of activity with Mg2+, inhibition above 10 mM); Mg2+ (maximal activity at 5-10 mM, inhibition above); Mn2+ (can replace Mg2+, 5 mM, 90% of activity with Mg2+, inhibition above)
Inhibitors (-): Ca2+ (10 and 25 mM, 25 and 50% inhibition of thiolysis); CoA (substrate inhibition above 0.05 mM, 50% inhibition of synthesis at 0.06 mM in bacteroids); Mg2+ (2 and 5 mM, 20 and 40% inhibition of synthesis, respectively)
Ki: 0.006 mM for CoA (enzyme from bacteroids); 0.011 mM for CoA
KM: 0.042 mM for acetoacetyl-CoA (thiolysis); 0.056 mM for CoA (thiolysis); 0.38 mM for acetyl-CoA (enzyme from bacteroids); 1.06 mM for acetyl-CoA (synthesis)
Specific activity: 163 µmol/min/mg
Source tissue: bacteroid; free-living state
Subunits: tetramer (4 * 44000, SDS-PAGE)
Molecular weight: 44000 Da (4 * 44000, SDS-PAGE); 180000 Da (gel filtration)
pH optimum: 7.8 (thiolysis, more than 90% of maximal activity between pH 7.5 and pH 8.3); 8.1 (synthesis, more than 90% of maximal activity between pH 7.5 and pH 8.5)
Storage: -20°C, 20 mM Tris-HCl, pH 7.8, 0.5 mM 1 mM, EDTA, 15 d, loss of more than 50% activity; -20°C, 20 mM Tris-HCl, pH 7.8, 0.5 mM dithiothreitol, 1 mM, EDTA, 15 d, loss of 20% activity; -20°C, 20 mM Tris-HCl, pH 7.8, 0.5 mM dithiothreitol, 1 mM, EDTA, 20% glycerol, 60 d, loss of less than 20% activity
Purification: ammonium sulfate, Econo-Q, Superose 6, Mono Q, HA-Ultrogel, Mono Q

Honda, A.; Salen, G.; Nguyen, L.B.; Xu, G.; Tint, G.S.; Batta, A.K.; Shefer, S. Regulation of early cholesterol biosynthesis in rat liver: effects of sterols, bile acids, lovastatin, and BM 15.766 on 3-hydroxy-3-methylglutaryl coenzyme A synthase and acetoacetyl coenzyme A thiolase activities (1998), Hepatology, 27, 154-159.
Organisms: Rattus norvegicus
Natural substrates and products: CoA + acetoacetyl-CoA -> acetyl-CoA + acetyl-CoA
Substrates and products: CoA + acetoacetyl-CoA <=> acetyl-CoA + acetyl-CoA
Activators (+): lovostatin (1.9fold activity increase in rats treated with lovostatin)
Source tissue: liver

Modis, Y.; Wierenga, R.K. A biosynthetic thiolase in complex with a reaction intermediate: the crystal structure provides new insights into the catalytic mechanism (1999), Structure, 7, 1279-1290.
Organisms: Zoogloea ramigera
Reaction and mechanism: 2 acetyl-CoA = CoA + acetoacetyl-CoA (proposed two-step ping pong mechanism)
Natural substrates and products: CoA + acetoacetyl-CoA -> acetyl-CoA + acetyl-CoA
Substrates and products: CoA + acetoacetyl-CoA <=> acetyl-CoA + acetyl-CoA
kcat: 620 s-1 for acetoacetyl-CoA
Subunits: tetramer (4 * 40495, electrospray ionization mass spectroscopy)
Molecular weight: 40495 Da (4 * 40495, electrospray ionization mass spectroscopy); 152000 Da (analytical ultracentrifugation)
Crystal structure: hangig-drop vapor diffusion at 21°C, crystal structure at 2.0 A resolution
Cloning: expression in Escherichia coli

Antonenkov, V.D.; Croes, K.; Waelkens, E.; Van Veldhoven, P.P.; Mannaerts, G.P. Identification, purification and characterization of an acetoacetyl-CoA thiolase from rat liver peroxisomes (2000), Eur. J. Biochem., 267, 2981-2990.
Organisms: Rattus norvegicus
Natural substrates and products: CoA + acetoacetyl-CoA -> acetyl-CoA + acetyl-CoA (peroxisomal thiolase most probably catalyzes the first reaction in peroxisomal cholesterol and dolichol synthesis)
Substrates and products: CoA + acetoacetyl-CoA <=> acetyl-CoA + acetyl-CoA
KM: 0.008 mM for CoA (peroxisomal thiolase, thiolysis); 0.009 mM for acetoacetyl-CoA (peroxisomal thiolase, thiolysis); 0.016 mM for acetoacetyl-CoA (cytosolic thiolase, thiolysis); 0.02 mM for CoA (cytosolic thiolase, thiolysis); 0.035 mM for acetoacetyl-CoA (peroxisomal thiolase, synthesis); 0.08 mM for acetoacetyl-CoA (cytosolic thiolase, synthesis)
Specific activity: 100-130 µmol/min/mg (peroxisomal thiolase, thiolysis)
Localisation: peroxisome
Source tissue: liver
Subunits: tetramer (4 * 42000, peroxisomal thiolase, SDS-PAGE)
Molecular weight: 42000 Da (4 * 42000, peroxisomal thiolase, SDS-PAGE); 160000 Da (peroxisomal thiolase, gel filtration)
Purification: peroxisomal thiolase, DEAE-cellulose, phosphocellulose column, Blue-Sepharose

Kursula, P.; Ojala, J.; Lambeir, A.M.; Wierenga, R.K. The catalytic cycle of biosynthetic thiolase: a conformational journey of an acetyl group through four binding modes and two oxyanion holes (2002), Biochemistry, 41, 15543-15556.
Organisms: Zoogloea ramigera
Reaction and mechanism: 2 acetyl-CoA = CoA + acetoacetyl-CoA (reaction involves 2 chemically distinct steps: acetyl group transfer from acetyl-CoA to Cys89, and transfer of this acetyl group to a second acetyl-CoA in the Claisen condensation step to form acetoacetyl-CoA)
Natural substrates and products: CoA + acetoacetyl-CoA -> acetyl-CoA + acetyl-CoA
Substrates and products: CoA + acetoacetyl-CoA <=> acetyl-CoA + acetyl-CoA
Variants: C89A (no thiolytic activity towards acetoacetyl-CoA); Q64A (30% lower kcat than that of the wild-type)
Crystal structure: wild-type thiolase and acetylated thiolase complexed with CoA, C89A mutant thiolase complexed with acetyl-CoA and acetoacetyl-CoA, Q64A mutant thiolase

Hedl, M.; Sutherlin, A.; Wilding, E.I.; Mazzulla, M.; McDevitt, D.; Lane, P.; Burgner, J.W.; Lehnbeuter, K.R.; Stauffacher, C.V.; Gwynn, M.N.; Rodwell, V.W. Enterococcus faecalis acetoacetyl-coenzyme A thiolase/3-hydroxy-3-methylglutaryl-coenzyme A reductase, a dual-function protein of isopentenyl diphosphate biosynthesis (2002), J. Bacteriol., 184, 2116-2122.
Organisms: Enterococcus faecalis
Natural substrates and products: CoA + acetoacetyl-CoA -> acetyl-CoA + acetyl-CoA
Substrates and products: CoA + acetoacetyl-CoA <=> acetyl-CoA + acetyl-CoA (enzyme has both thiolase and 3-hydroxy-3-methylglutaryl-CoA reductase activity)
Inhibitors (-): CoA
Ki: 0.12 mM for CoA
KM: 0.01 mM for CoA (thiolysis); 0.088 mM for acetoacetyl-CoA (thiolysis); 0.6 mM for acetyl-CoA (synthesis)
Subunits: x * 88712, MALDI-mass spectrometry; x * 86496, deduced from nucleotide sequence
Molecular weight: 86496 Da (x * 86496, deduced from nucleotide sequence); 88712 Da (x * 88712, MALDI-mass spectrometry)
pH optimum: 9.5 (thiolysis); 10.5 (synthesis)
Temperature optimum: 37 °C (acetoacetyl-CoA synthesis and thiolysis)
Cloning: expression in Escherichia coli
Purification: recombinant His-tagged thiolase, Ni-affinity column

Liu, T.; Liu, S.J.; Xue, Y.; Ma, Y.; Zhou, P. Purification and characterization of an extremely halophilic acetoacetyl-CoA thiolase from a newly isolated Halobacterium strain ZP-6 (2002), Extremophiles, 6, 97-102.
Organisms: Halobacterium sp., Halobacterium sp. ZP-6
Natural substrates and products: CoA + acetoacetyl-CoA -> acetyl-CoA + acetyl-CoA [Halobacterium sp., Halobacterium sp. ZP-6]
Substrates and products: CoA + acetoacetyl-CoA <=> acetyl-CoA + acetyl-CoA [Halobacterium sp., Halobacterium sp. ZP-6]
Activators (+): KCl (maximal activity at 4.5 M) [Halobacterium sp.]; NaCl (maximal activity at 4.5 M) [Halobacterium sp.]
Specific activity: 833.3 µmol/min/mg [Halobacterium sp.]
Subunits: dimer (2 * 60000, SDS-PAGE) [Halobacterium sp.]; dimer (2 * 43000, CTAB-PAGE) [Halobacterium sp.]
Molecular weight: 43000 Da (2 * 43000, CTAB-PAGE) [Halobacterium sp.]; 60000 Da (2 * 60000, SDS-PAGE) [Halobacterium sp.]; 80000 Da (gel filtration) [Halobacterium sp.]
Thermal stability: 1 h, complete loss of activity [Halobacterium sp.]; 70 °C (10 h, 4 M KCl, 20% loss of activity) [Halobacterium sp.]; 85 °C (10 h, 4 M KCl, 35% loss of activity) [Halobacterium sp.]
Stability: more than 10% sucrose, 2-mercaptoethanol or dithiothreitol are necessary to maintain activity [Halobacterium sp.]
Storage: 25°C, 1 week, 4.5 M KCl, no loss of activity [Halobacterium sp.]; 25°C, 72 h, 200 mM KCl, 90% loss of activity [Halobacterium sp.]
Purification: poly ethylene glycol 6000, DEAE-cellulose 52, benzyl-Sepharose, hydroxylapatite [Halobacterium sp.]

Fukao, T.; Matsuo, N.; Zhang, G.X.; Urasawa, R.; Kubo, T.; Kohno, Y.; Kondo, N. Single base substitutions at the initiator codon in the mitochondrial acetoacetyl-CoA thiolase (ACAT1/T2) gene result in production of varying amounts of wild-type T2 polypeptide (2003), Hum. Mutat., 21, 587-592.
Organisms: Homo sapiens
Natural substrates and products: acetyl-CoA + acetyl-CoA <=> CoA + acetoacetyl-CoA (enzyme deficiency affects isoleucine and ketone body metabolism)
Substrates and products: acetyl-CoA + acetyl-CoA <=> CoA + acetoacetyl-CoA
Source tissue: fibroblast
Variants: naturally occurring mutations analyzed

Kursula, P.; Sikkilae, H.; Fukao, T.; Kondo, N.; Wierenga, R.K. High resolution crystal structures of human cytosolic thiolase (CT): A comparison of the active sites of human CT, bacterial thiolase, and bacterial KAS I (2005), J. Mol. Biol., 347, 189-201.
Organisms: Escherichia coli, Homo sapiens, Zoogloea ramigera
Reaction and mechanism: 2 acetyl-CoA = CoA + acetoacetyl-CoA (Claisen condensation, mechanism) [Escherichia coli, Zoogloea ramigera, Homo sapiens]
Natural substrates and products: acetyl-CoA + acetyl-CoA <=> CoA + acetoacetyl-CoA [Escherichia coli, Zoogloea ramigera]; acetyl-CoA + acetyl-CoA <=> CoA + acetoacetyl-CoA (involved in fatty acid synthesis) [Homo sapiens]
Substrates and products: acetyl-CoA + acetyl-CoA <=> CoA + acetoacetyl-CoA [Homo sapiens]
Localisation: cytosol [Homo sapiens]
Source tissue: liver [Homo sapiens]
Subunits: tetramer (four identical subunits) [Homo sapiens]
Crystal structure: only successful in the presence of CoA [Homo sapiens]

Pantazaki, A.A.; Ioannou, A.K.; Kyriakidis, D.A. A thermostable beta-ketothiolase of polyhydroxyalkanoates (PHAs) in Thermus thermophilus: purification and biochemical properties (2005), Mol. Cell. Biochem., 269, 27-36.
Organisms: Thermus thermophilus, Thermus thermophilus HB8 / ATCC 27634 / DSM 579
Natural substrates and products: CoA + acetoacetyl-CoA <=> 2 acetyl-CoA (the enzyme of the biosynthetic pathway for polyhydroxyalkanoates) [Thermus thermophilus, Thermus thermophilus HB8 / ATCC 27634 / DSM 579]
Substrates and products: 2 acetyl-CoA <=> CoA + acetoacetyl-CoA [Thermus thermophilus, Thermus thermophilus HB8 / ATCC 27634 / DSM 579]; CoA + acetoacetyl-CoA <=> 2 acetyl-CoA [Thermus thermophilus, Thermus thermophilus HB8 / ATCC 27634 / DSM 579]
Activators (+): Mg2+ (dose-dependent stimulation of the thiolytic reaction) [Thermus thermophilus]
Inhibitors (-): acetoacetyl CoA (thiolysis reaction shows a substrate inhibition at high concentrations; when one of the substrates (acetoacetyl CoA or CoA) is varied, while the concentrations of the second substrates (CoA or acetoacetyl CoA respectively) remain constant) [Thermus thermophilus]; CoA (thiolysis reaction shows a substrate inhibition at high concentrations; when one of the substrates (acetoacetyl CoA or CoA) is varied, while the concentrations of the second substrates (CoA or acetoacetyl CoA respectively) remain constant) [Thermus thermophilus]; N-ethylmaleimide (1 mM) [Thermus thermophilus]
KM: 0.011 mM for CoA (pH 8.0, 65°C) [Thermus thermophilus]; 0.027 mM for acetoacetyl-CoA (pH 8.0, 65°C) [Thermus thermophilus]; 0.25 mM for acetyl-CoA (pH 8.0, 65°C) [Thermus thermophilus]
Specific activity: 1082 µmol/min/mg (pH 8.0, 65°C, cleavage of acetoacetyl CoA) [Thermus thermophilus]
Function: metabolism (the enzyme of the biosynthetic pathway for polyhydroxyalkanoates) [Thermus thermophilus]
Subunits: tetramer (4 * 45500, SDS-PAGE) [Thermus thermophilus]
Molecular weight: 45500 Da (SDS-PAGE) [Thermus thermophilus]; 182000 Da (gel filtration) [Thermus thermophilus]
pH optimum: 8 [Thermus thermophilus]
Temperature optimum: 65 °C (thiolysis reaction and condensation reaction) [Thermus thermophilus]
Organic solvents: guanidine-HCl (denaturation of the enzyme with 6 M guanidine hydrochloride at pH 8.0 and renaturation at pH 7.0) [Thermus thermophilus]
Renaturation: denaturation of the enzyme with 6 M guanidine hydrochloride at pH 8.0 and renaturation at pH 7.0 [Thermus thermophilus]

Sakurai, S.; Fukao, T.; Haapalainen, A.M.; Zhang, G.; Yamada, K.; Lilliu, F.; Yano, S.; Robinson, P.; Gibson, M.K.; Wanders, R.J.; Mitchell, G.A.; Wierenga, R.K.; Kondo, N. Kinetic and expression analyses of seven novel mutations in mitochondrial acetoacetyl-CoA thiolase (T2): Identification of a K(m) mutant and an analysis of the mutational sites in the structure (2007), Mol. Genet. Metab., 90, 370-378.
Organisms: Homo sapiens
Substrates and products: acetyl-CoA + acetyl-CoA -> CoA + acetoacetyl-CoA; CoA + acetoacetyl-CoA -> acetyl-CoA + acetyl-CoA
Inhibitors (-): acetoacetyl-CoA (substrate inhibition beyond 0.0225 mM)
KM: 0.005 mM for acetoacetyl-CoA (wild-type enzyme); 0.005 mM for acetoacetyl-CoA (E252del mutant enzyme); 0.01 mM for acetoacetyl-CoA (wild-type enzyme); 0.01 mM for acetoacetyl-CoA (mutant enzyme E252del); 0.028 mM for CoA (wild-type enzyme); 0.05 mM for CoA (mutant enzyme E252del); 0.05 mM for CoA (E252del mutant enzyme)
Localisation: mitochondrion
Source tissue: fibroblast
Variants: E252del (relative protein amount and enzyme activity of 30% and 25% respectively, in comparison to the wild-type at 37°C. 2fold Km-elevation for substrates coenzyme A and acetoacetyl-CoA compared to wild-type values. Vmax is comparable to wild-type value); E252del (25% of wild-type activity at 37°C, 40% of wild-type activity at 30°C. Mutant is unstable compared to the wild-type protein at 37°C. KM-value for acetoacetyl-CoA is 2fold higher than wild-type value. Km-value for CoA is 1.8fold lower than wild-type value); E252del (no residual activity under any condition); N158D (inactive mutant protein); N158D (no residual activity under any condition); N158S (inactive mutant protein); N158S (no residual activity under any condition); N282H (inactive mutant protein); N282H (no residual activity under any condition); N353K (cDNAs yield neither residual T2 protein nor enzyme activity); N353K (no residual activity under any condition); Q272X (no residual activity under any condition); Q73P (cDNAs yield neither residual T2 protein nor enzyme activity); Q73P (no residual activity under any condition); R208Q (inactive mutant protein); R208Q (no residual activity under any condition); Y219H (inactive mutant protein); Y219H (no residual activity under any condition)
Thermal stability: 37 °C (wild-type T2 protein is stable even after chasing for 48 h at 37°C. The amount of E252del mutant protein at 48 h incubation with cycloheximide is estimated to be 50% of that observed at 0 h. E252del mutant T2 is unstable compared to the wild-type protein at 37°C)

Treberg, J.R.; Crockett, E.L.; Driedzic, W.R. Activation of liver carnitine palmitoyltransferase-1 and mitochondrial acetoacetyl-CoA thiolase is associated with elevated ketone body levels in the elasmobranch Squalus acanthias (2006), Physiol. Biochem. Zool., 79, 899-908.
Organisms: Squalus acanthias
Natural substrates and products: the enzyme plays a more important role in the activation of ketogenesis in Squalus acanthias than in mammals and birds
Localisation: mitochondrion
Source tissue: liver (acetoacetyl-CoA thiolase activity in isolated liver mitochondria is markedly increased in the ketotic dogfish compared to the recently captured fish)

Haapalainen, A.M.; Merilaeinen, G.; Pirilae, P.L.; Kondo, N.; Fukao, T.; Wierenga, R.K. Crystallographic and kinetic studies of human mitochondrial acetoacetyl-CoA thiolase: the importance of potassium and chloride ions for its structure and function (2007), Biochemistry, 46, 4305-4321.
Organisms: Homo sapiens
Substrates and products: acetyl-CoA + acetyl-CoA -> CoA + acetoacetyl-CoA
Metals and ions: Cl- (the crystal structures of T2 show that each T2 subunit has a binding site for a chloride ion and a potassium ion. Each of these ion binding sites is defined well by loops at the active site, resulting in the stabilization of the catalytic loops); K+ (the crystal structures of T2 show that each T2 subunit has a binding site for a chloride ion and a potassium ion. Each of these ion binding sites is defined well by loops at the active site, resulting in the stabilization of the catalytic loops)
Localisation: mitochondrion
Crystal structure: hanging drop vapor diffusion method at 4°C. Unliganded and liganded (with CoA and with K+) structures of the human mitochondrial recombinant tetrameric thiolase
Purification: recombinant enzyme

Santhanam, S.; Venkatraman, A.; Ramakrishna, B.S. Impairment of mitochondrial acetoacetyl CoA thiolase activity in the colonic mucosa of patients with ulcerative colitis (2007), Gut, 56, 1543-1549.
Organisms: Homo sapiens
Localisation: mitochondrion
Source tissue: colonic mucosa (mitochondrial acetoacetyl CoA thiolase is decreased by 80% in ulcerative colitis compared with control. Mitochondrial thiolase activity in ulcerative colitis does not correlate with clinical, endoscopic or histological indices of disease severity. Mitochondrial thiolase activity is reduced in the normal right colon mucosa of patients with left-sided ulcerative colitis)

Fukao, T.; Boneh, A.; Aoki, Y.; Kondo, N. A novel single-base substitution (c.1124A>G) that activates a 5-base upstream cryptic splice donor site within exon 11 in the human mitochondrial acetoacetyl-CoA thiolase gene (2008), Mol. Genet. Metab., 94, 417-421.
Organisms: Homo sapiens
Localisation: mitochondrion
Variants: a single-base substitution (c.1124A>G) activates a 5-base upstream cryptic splice donor site within exon 11 in the human mitochondrial acetoacetyl-CoA thiolase gene

Reddick, J.; Williams, J. The mmgA gene from Bacillus subtilis encodes a degradative acetoacetyl-CoA thiolase (2008), Biotechnol. Lett., 30, 1045-1050.
Organisms: Bacillus subtilis
Substrates and products: acetoacetyl-CoA + CoA <=> 2 acetyl-CoA (the enzyme shows preference for the thiolytic reaction direction)
KM: 0.05 mM for acetoacetyl-CoA (pH 6.0, 37°C); 0.07 mM for CoA (pH 6.0, 37°C)
kcat: 80 s-1 for acetoacetyl-CoA (pH 6.0, 37°C)
Subunits: dimer (2 * 42000, recombinant His-tagged enzyme, SDS-PAGE)
Molecular weight: 42000 Da (2 * 42000, recombinant His-tagged enzyme, SDS-PAGE); 84000 Da (about, recombinant His-tagged enzyme, gel filtration)
pH optimum: 6 (assay at)
Temperature optimum: 37 °C (assay at)
Cloning: gene mmgA, encoded in the mmg operon, DNA and amino acid sequence determination and analysis, overexpression of the His-tagged enzyme in Escherichia coli strain BL21(DE3)
Purification: recombinant His-tagged enzyme from Escherichia coli strain BL21(DE3) by nickel affinity chromatography

Ahumada, I.; Caira, A.; Hemmerlin, A.; Gonzalez, V.; Pateraki, I.; Bach, T.; Rodri­guez-Concepcion, M.; Campos, N.; Boronat, A. Characterisation of the gene family encoding acetoacetyl-CoA thiolase in Arabidopsis (2008), Funct. Plant Biol., 35, 1100-1111.
Organisms: Arabidopsis thaliana
Localisation: cytosol (isozyme AACT2); nucleus (isozyme AACT2); peroxisome (isozyme AACT1, its peroxisomal localisation depends on the presence of a C-terminal peroxisomal targeting sequence, PTS1, motif, Ser-Ala-Leu)
Source tissue: inflorescence; inflorescence (low ACT1 expression); leaf; ACT2 is expressed at relatively high level in all plant tissues; the expression of ACT1 is restricted to roots and inflorescences and its transcript is present at very low levels; root; root (low ACT1 expression); rosette leaf; seedling (etiolated)
Cloning: gene ACT1, DNA and amino acid sequence determination and analysis, expression, expression analysis, phylogenetic analysis, overexpression in transgenic Arabidopsis thaliana plants using transfection with Agrobacterium tumefaciens; gene ACT2, DNA and amino acid sequence determination and analysis, expression analysis, phylogenetic analysis, overexpression in transgenic Arabidopsis thaliana plants using transfection with Agrobacterium tumefaciens

Fujii, T.; Ito, K.; Katsuma, S.; Nakano, R.; Shimada, T.; Ishikawa, Y. Molecular and functional characterization of an acetyl-CoA acetyltransferase from the adzuki bean borer moth Ostrinia scapulalis (Lepidoptera: Crambidae) (2009), Insect Biochem. Mol. Biol., 40, 74-78.
Organisms: Ostrinia scapulalis
Natural substrates and products: 2 acetyl-CoA -> acetoacetyl-CoA + CoA (the thiolase is involved in the synthesis and catabolism of fatty acids)
Substrates and products: 2 acetyl-CoA -> acetoacetyl-CoA + CoA
Source tissue: egg; epidermis; fat body; flight muscle; leg; Osat1 is expressed in all adult tissues; mRNA is ubiquitously expressed in 6 adult tissues including pheromone gland; pheromone gland
Subunits: x * 42100; x * 41200, calculated, x * 40000, SDS-PAGE
Molecular weight: 40000 Da (x * 41200, calculated, x * 40000, SDS-PAGE); 41200 Da (x * 41200, calculated, x * 40000, SDS-PAGE); 42100 Da (x * 42100)
Cloning: expression in Sf9 cell; gene OSAT1, DNA and amino acid sequence determination and analysis, phylogenetic analysis, recombinant expression of the His-tagged enzyme in Spodoptera frugiperda Sf9 cells using a baculovirus expression system, expression in the cytosol, rather than nucleus and mitochondria
Application: analysis (assay based on the specific absorbance at 303 nm of the Mg2+-enolate complex of acetoacetyl-Coa)

Dyer, J.H.; Maina, A.; Gomez, I.D.; Cadet, M.; Oeljeklaus, S.; Schiedel, A.C. Cloning, expression and purification of an acetoacetyl CoA thiolase from sunflower cotyledon (2009), Int. J. Biol. Sci., 5, 736-744.
Organisms: Helianthus annuus
Substrates and products: acetoacetyl-CoA + CoA <=> 2 acetyl-CoA (coupled reaction assay in which the product of the thiolase reaction, acetyl-CoA, becomes the substrate for citrate synthase)
Specific activity: 13.2 µmol/min/mg (purified native enzyme); 15.78 µmol/min/mg (purified recombinant enzyme)
Localisation: glyoxysome
Source tissue: cotyledon
Subunits: x * 47000, recombinant enzyme, SDS-PAGE
Molecular weight: 47000 Da (x * 47000, recombinant enzyme, SDS-PAGE)
pH optimum: 8.5 (assay at)
Cloning: AACT, DNA and amino acid sequence determination and analysis, sequence comparison with Arabidopsis thaliana, expression of the active His-tagged enzyme in Escherichia coli TOP10 cells
Purification: recombinant His-tagged AACT 88fold to homogeneity by nickel affinity chromatography from Escherichia coli TOP10 cells

Battilana, J.; Costantini, L.; Emanuelli, F.; Sevini, F.; Segala, C.; Moser, S.; Velasco, R.; Versini, G.; Stella Grando, M. The 1-deoxy-D: -xylulose 5-phosphate synthase gene co-localizes with a major QTL affecting monoterpene content in grapevine (2009), Theor. Appl. Genet., 118, 653-669.
Organisms: Vitis vinifera x Vitis riparia, Vitis vinifera x Vitis vinifera
Function: physiological function (involved in terpenoid metabolism) [Vitis vinifera x Vitis vinifera, Vitis vinifera x Vitis riparia]

Thuemmler, S.; Dupont, D.; Acquaviva, C.; Fukao, T.; de Ricaud, D. Different clinical presentation in siblings with mitochondrial acetoacetyl-CoA thiolase deficiency and identification of two novel mutations (2010), Tohoku J. Exp. Med., 220, 27-31.
Organisms: Homo sapiens
Natural substrates and products: 2-methylacetoacetyl-CoA + CoA -> acetyl-CoA + propionyl-CoA (cleavage of 2-methylacetoacetyl-CoA in the isoleucine catabolism); acetoacetyl-CoA + CoA <=> 2 acetyl-CoA (interconversion of 2 acetyl-CoA into acetoacetyl-CoA in the ketone body metabolism)
Substrates and products: 2-methylacetoacetyl-CoA + CoA -> acetyl-CoA + propionyl-CoA; acetoacetyl-CoA + CoA <=> 2 acetyl-CoA
Function: malfunction (enzyme deficiency is a rare metabolic disease of autosomal recessive inheritance characterized by intermittent ketoacidotic episodes with onset in the infant period and decline with age, overview)
Localisation: mitochondrion
Source tissue: fibroblast
Variants: M193T (naturally occuring mutation leading to enzyme deficiency and to the ketoacidotic episode phenotype, but with differing clinical severity, overview)

Tanaka, T.; Shima, Y.; Ogawa, N.; Nagayama, K.; Yoshida, T.; Ohmachi, T. Expression, identification and purification of Dictyostelium acetoacetyl-CoA thiolase expressed in Escherichia coli (2011), Int. J. Biol. Sci., 7, 9-17.
Organisms: Dictyostelium discoideum
Substrates and products: acetoacetyl-CoA + CoA -> 2 acetyl-CoA
Specific activity: 4.7 µmol/min/mg (30°C, pH 8.3)
Subunits: x * 43445, calculated, x * 43000, SDS-PAGE
Molecular weight: 43000 Da (x * 43445, calculated, x * 43000, SDS-PAGE); 43445 Da (x * 43445, calculated, x * 43000, SDS-PAGE)
pH optimum: 8-8.5
pH range: 7-9 (significant decrease in activiy below pH 7.0 or above pH 9.0)
pI: 8.4 (calculated)
Thermal stability: 40 °C (stable up to); 60 °C (10 min, 50% residual activity)
Cloning: expression in Escherichia coli
Purification: recombinant protein

Soto, G.; Stritzler, M.; Lisi, C.; Alleva, K.; Pagano, M.E.; Ardila, F.; Mozzicafreddo, M.; Cuccioloni, M.; Angeletti, M.; Ayub, N.D. Acetoacetyl-CoA thiolase regulates the mevalonate pathway during abiotic stress adaptation (2011), J. Exp. Bot., 62, 5699-5711.
Organisms: Medicago sativa
Inhibitors (-): CoA (feedback inhibition)
Function: physiological function (over-expressing transgenic plants show salinity tolerance comparable with empty vector transformed plants and enhanced production of squalene without alteration in the 3-hydroxy-3-methylglutaryl-CoA reductase activity in salt-stress conditions)
Expression: up-regulated (expression is highly increased in roots and leaves under cold and salinity stress)

Jin, H.; Song, Z.; Nikolau, B.J. Reverse genetic characterization of two paralogous acetoacetyl CoA thiolase genes in Arabidopsis reveals their importance in plant growth and development (2012), Plant J., 70, 1015-1032.
Organisms: Arabidopsis thaliana
Function: physiological function (isoform AACT2 function is required for embryogenesis and for normal male gamete transmission. RNAi lines that express reduced levels of isoform AACT2 show pleiotropic phenotypes, including reduced apical dominance, elongated life span and flowering duration, sterility, dwarfing, reduced seed yield and shorter root length. The reduced stature is caused by a reduction in cell size and fewer cells, and male sterility is caused by loss of the pollen coat and premature degeneration of the tapetal cells. The roots of AACT2 RNAi plants show quantitative and qualitative alterations in phytosterol profiles. These phenotypes and biochemical alterations are reversed when AACT2 RNAi plants are grown in the presence of mevalonate); physiological function (plants lacking isoform AACT1 function are completely viable and show no apparent growth phenotypes)
Source tissue: anther (isoform AACT! is highly expressed in root tips, young leaf, top stem and anther); leaf (isoform AACT! is highly expressed in root tips, young leaf, top stem and anther); root (isoform AACT! is highly expressed in root tips, young leaf, top stem and anther); stem (isoform AACT! is highly expressed in root tips, young leaf, top stem and anther); vascular system (isoform AACT! is primarily expressed in the vascular system)

Hou, J.; Feng, B.; Han, J.; Liu, H.; Zhao, D.; Zhou, J.; Xiang, H. Haloarchaeal-type beta-ketothiolases involved in poly(3-hydroxybutyrate-co-3-hydroxyvalerate) synthesis in Haloferax mediterranei (2013), Appl. Environ. Microbiol., 79, 5104-5111.
Organisms: Haloferax mediterranei, Haloferax mediterranei DSM 1411
Natural substrates and products: 2 acetyl-CoA -> CoA + acetoacetyl-CoA (the enzyme is responsible for supplying the precursors for biosynthesis of poly(3-hydroxybutyrate-co-3-hydroxyvalerate)) [Haloferax mediterranei, Haloferax mediterranei DSM 1411]
Substrates and products: 2 acetyl-CoA -> CoA + acetoacetyl-CoA [Haloferax mediterranei, Haloferax mediterranei DSM 1411]; acetyl-CoA + propionyl-CoA -> CoA + 3-oxopentanoyl-CoA [Haloferax mediterranei, Haloferax mediterranei DSM 1411]; the catalytic triad of BktBalpha is likely to be Ser-His-His [Haloferax mediterranei, Haloferax mediterranei DSM 1411]; the catalytic triad of PhaAalpha is likely to be Ser-His-His [Haloferax mediterranei, Haloferax mediterranei DSM 1411]
Function: physiological function (the enzyme is responsible for supplying the precursors for biosynthesis of poly(3-hydroxybutyrate-co-3-hydroxyvalerate)) [Haloferax mediterranei]
Variants: the deletion mutant strain expressing the enzyme with an S83A, H281Q, or H331Q mutation in BktBalpha does not accumulate polyhydroxyalkanoate at all, whereas strains expressing the enzyme with a C365A or C365S mutation in subunit BktBalpha have no significant effect on poly(3-hydroxybutyrate-co-3-hydroxyvalerate) accumulation [Haloferax mediterranei]; the introduction of the S84A, H282Q, or H332Q mutation into subunit PhaAalpha results in inactive enzyme, while the C366A or C366S mutation does not obviously affect PhaA activity [Haloferax mediterranei]
Subunits: composed of two different types of subunits: catalytic subunit PhaAalpha, and subunit PhaABbeta [Haloferax mediterranei]; composed of two different types of subunits: catalytic subunit BktBalpha, and BktBbeta [Haloferax mediterranei]
Application: synthesis (the enzyme has biotechnological potential in haloarchaea for production of poly(3-hydroxybutyrate-co-3-hydroxyvalerate) with controllable 3-oxopentano content, from unrelated cheap carbon sources) [Haloferax mediterranei]

Hawkins, A.B.; Adams, M.W.; Kelly, R.M. Conversion of 4-hydroxybutyrate to acetyl coenzyme A and its anapleurosis in the Metallosphaera sedula 3-hydroxypropionate/4-hydroxybutyrate carbon fixation pathway (2014), Appl. Environ. Microbiol., 80, 2536-2545.
Organisms: Metallosphaera sedula, Metallosphaera sedula DSM 5348
Natural substrates and products: CoA + acetoacetyl-CoA -> 2 acetyl-CoA (the enzyme is involved in the 3-hydroxypropionate/4-hydroxybutyrate carbon fixation pathway) [Metallosphaera sedula, Metallosphaera sedula DSM 5348]
Substrates and products: CoA + acetoacetyl-CoA -> 2 acetyl-CoA [Metallosphaera sedula, Metallosphaera sedula DSM 5348]
KM: 0.18 mM for acetoacetyl-CoA (pH 7.5, 70°C) [Metallosphaera sedula]
kcat: 1000 s-1 for acetoacetyl-CoA (pH 7.5, 70°C) [Metallosphaera sedula]
kcat/KM: 5600 mM-1 s-1 for acetoacetyl-CoA (pH 7.5, 70°C) [Metallosphaera sedula]
Function: physiological function (the enzyme is involved in the 3-hydroxypropionate/4-hydroxybutyrate carbon fixation pathway) [Metallosphaera sedula]
pH optimum: 7.5 (assay at) [Metallosphaera sedula]
Temperature optimum: 70 °C (assay at) [Metallosphaera sedula]
Cloning: recombinantly expressed in Escherichia coli [Metallosphaera sedula]

Enzyme: EC 2.3.1.9: acetyl-CoA C-acetyltransferase.
Kursula 2002, Protein: phaA (P07097)
Liu 2002, Protein: haloarchaeon [Halobacterium sp., Halobacterium sp. ZP-6]
Fukao 2003, Protein: patient with enzyme deficiency
Kursula 2005, Protein: ACAT2 (Q9BWD1) [Homo sapiens]; phaA (P07097) [Zoogloea ramigera]
Kursula 2005, Names used: CT [Escherichia coli]; cytosolic acetoacetyl-CoA thiolase [Escherichia coli]
Pantazaki 2005a, Names used: beta-ketoacyl-CoA thiolase [Thermus thermophilus]
Sakurai 2007, Names used: acetoacetyl-CoA thiolase T2
Treberg 2006, Names used: acetoacetyl-CoA thiolase; ACOAT
Haapalainen 2007, Names used: acetoacetyl-CoA thiolase
Santhanam 2007, Names used: acetoacetyl CoA thiolase
Fukao 2008, Names used: acetoacetyl-CoA thiolase
Reddick 2008, Protein: gene mmgA
Reddick 2008, Names used: acetoacetyl-CoA thiolase; MmgA
Ahumada 2008, Protein: ACCT2 (Q8S4Y1), ACCT1 (Q9FIK7) (ACCT2 (Q8S4Y1): cytosolic isozyme AACT2; ecotype Columbia, gene ACT2; ACCT1 (Q9FIK7): isozyme AACT1; ecotype Columbia, gene ACT1)
Ahumada 2008, Names used: AACT; AACT1; AACT2; acetoacetyl-CoA thiolase
Fujii 2009, Protein: OsAT1 (B7XEI5) (OsAT1 (B7XEI5): adzuki bean borer moth, female moths, gene Osat1)
Fujii 2009, Names used: acetyl-CoA acetyltransferase; OsAT1
Dyer 2009, Protein: D2IH11
Dyer 2009, Names used: AACT; acetoacetyl CoA thiolase; thiolase II
Battilana 2009, Names used: acetoacetyl-CoA thiolase [Vitis vinifera x Vitis vinifera, Vitis vinifera x Vitis riparia]; ACTRANS [Vitis vinifera x Vitis vinifera, Vitis vinifera x Vitis riparia]
Thuemmler 2010, Names used: acetoacetyl-CoA thiolase
Tanaka 2011, Protein: DDB_G0271544 (Q86AD9)
Soto 2011, Protein: AACT1 (D0EUY6)
Soto 2011, Names used: AACT1; thiolase II
Jin 2012, Protein: ACCT2 (Q8S4Y1), ACCT1 (Q9FIK7) (ACCT2 (Q8S4Y1): cytosolic acetoacetyl-CoA thiolase 1; ACCT1 (Q9FIK7): cytosolic acetoacetyl-CoA thiolase 2)
Jin 2012, Names used: AACT1; AACT2; cytosolic acetoacetyl-CoA thiolase 1; cytosolic acetoacetyl-CoA thiolase 2
Hou 2013, Protein: C439_05355 (I3R3D1), C439_05360 (I3R3D0), C439_17188 (I3RA72), C439_17193 (I3RA71) (C439_05355 (I3R3D1), C439_05360 (I3R3D0): I3R3D1: catalytic subunit PhaAalpha, I3RA71: subunit PhaAbeta; C439_17188 (I3RA72), C439_17193 (I3RA71): I3RA72: catalytic subunit BktBalpha, I3RA71: subunit BktBbeta) [Haloferax mediterranei, Haloferax mediterranei DSM 1411]
Hou 2013, Names used: HFX_1022 (locus name, subunit PhaAbeta) [Haloferax mediterranei]; HFX_1023 (locus name, subunit PhaAalpha) [Haloferax mediterranei]; HFX_6003 (locus name, subunit BktBbeta) [Haloferax mediterranei]; HFX_6004 (locus name, subunit BktBalpha) [Haloferax mediterranei]
Hawkins 2014, Protein: Msed_0656 (A4YEH9) [Metallosphaera sedula, Metallosphaera sedula DSM 5348]
Hawkins 2014, Names used: Msed_0656 (locus name) [Metallosphaera sedula]